RHEA:57496: 2-methylcitrate = 2-methyl-cis-aconitate + H2O

Left side:
- 2-methylcitrate [2-methylcitrate(3−)]: CHEBI:15598; formula C7H7O7, charge -3; SMILES CC(C(=O)[O-])C(O)(CC(=O)[O-])C(=O)[O-]
Right side:
- 2-methyl-cis-aconitate [(Z)-but-2-ene-1,2,3-tricarboxylate]: CHEBI:57872; formula C7H5O6, charge -3; SMILES C/C(C(=O)[O-])=C(\CC(=O)[O-])C(=O)[O-]
- H2O [water]: CHEBI:15377; formula H2O, charge 0; SMILES O
Reaction SMILES (left to right): CC(C(=O)[O-])C(O)(CC(=O)[O-])C(=O)[O-]>>C/C(C(=O)[O-])=C(\CC(=O)[O-])C(=O)[O-].[H]O[H]
Status: approved, chemically balanced.
General form of 1 reaction(s):
- (2S,3S)-2-methylcitrate = 2-methyl-cis-aconitate + H2O (RHEA:17725)

Enzymes curated in Swiss-Prot (1 proteins, 1 organisms):
- Bacillus subtilis (strain 168): mmgE, Citrate/2-methylcitrate dehydratase (P45859; experimental; PMID:28956599)

Literature: PMID:28956599
